MPP6: innate immunity interactions
Curated in InnateDB. Organism: Homo sapiens.

Complex of 12 interactors (physical association). anti tag coimmunoprecipitation, epithelial cell, embryonic kidney cell line, PMID 21903422
MPP6 interacts with CEBPD (physical association; MPP6 dna). chromatin immunoprecipitation array, keratinocyte, breast, PMID 21072181